EC 3.2.1.11: dextranase (BRENDA) (part 3 of 5)
Reaction: Dextran + H2O = dextran fragment 1 + dextran fragment 2

Tamura, H.; Yamada, A.; Kato, H. Identification and characterization of a dextranase gene of Streptococcus criceti (2007), Microbiol. Immunol., 51, 721-732.
Organisms: no activity in Streptococcus anginosus, no activity in Streptococcus anginosus NCTC10713, no activity in Streptococcus intermedius, no activity in Streptococcus intermedius GAI-1157, Streptococcus salivarius, Streptococcus salivarius M36, no activity in Streptococcus constellatus, no activity in Streptococcus constellatus ATCC 27823, no activity in Streptococcus gordonii, no activity in Streptococcus gordonii ATCC 10558, no activity in Streptococcus oralis, no activity in Streptococcus oralis ATCC 10557, no activity in Streptococcus sanguinis, no activity in Streptococcus sanguinis ATCC 10556, Streptococcus criceti, Streptococcus criceti ATCC 19642, Streptococcus criceti E49, Streptococcus criceti HS-1, Streptococcus downei, Streptococcus downei MFe28, Streptococcus mutans, Streptococcus ratti, Streptococcus ratti BHT, Streptococcus sobrinus
Protein: strain ATCC27823 [no activity in Streptococcus constellatus, no activity in Streptococcus constellatus ATCC 27823]; strain ATCC10558 [no activity in Streptococcus gordonii, no activity in Streptococcus gordonii ATCC 10558]; strain ATCC10557 [no activity in Streptococcus oralis, no activity in Streptococcus oralis ATCC 10557]; strain ATCC10556 [no activity in Streptococcus sanguinis, no activity in Streptococcus sanguinis ATCC 10556]; dex (A4F2S5), dex (Q1MVS0) (serotype A; dex (A4F2S5): strain ATCC19642, serotype a; dex (Q1MVS0): serotype A) [Streptococcus criceti]; dex (A4F2S5) (strain ATCC19642, serotype a) [Streptococcus criceti ATCC 19642]; dex (Q1MVS0) (serotype A) [Streptococcus criceti E49]; serotype A [Streptococcus criceti HS-1]; dex (Q8VLP4) (serotype h) [Streptococcus downei, Streptococcus downei MFe28]; dexA (Q54443) (strain MT8148, serotype c, and strain MT8148, serotype f) [Streptococcus mutans]; dex (Q76EQ4) (serotype b) [Streptococcus ratti, Streptococcus ratti BHT]; dex (P39653) (strain SL1, serotype d, and strain 6715DP, serotype g) [Streptococcus sobrinus]
Substrates and products: blue dextran brain heart infusion agar plates -> ? [Streptococcus salivarius, Streptococcus ratti, Streptococcus mutans, Streptococcus sobrinus, Streptococcus downei, Streptococcus downei MFe28, Streptococcus salivarius M36, Streptococcus ratti BHT]; blue-dextran + H2O -> ? (Asp-453 and Trp-793 residues are critical for enzyme activity) [Streptococcus salivarius, Streptococcus criceti, Streptococcus ratti, Streptococcus mutans, Streptococcus sobrinus, Streptococcus downei, Streptococcus criceti ATCC 19642, Streptococcus criceti E49, Streptococcus criceti HS-1, Streptococcus downei MFe28, Streptococcus salivarius M36, Streptococcus ratti BHT]; no activity on blue dextran brain heart infusion agar plates [Streptococcus criceti, Streptococcus criceti ATCC 19642, Streptococcus criceti E49, Streptococcus criceti HS-1]
Variants: D453E (loss of dextranase activity) [Streptococcus criceti]; deletion mutant of the C-terminal region can hydrolyze blue dextrans. Double mutant W793L and deletion mutant of the C-terminal region has no dextranase activity [Streptococcus criceti]; W793L (loss of dextranase activity) [Streptococcus criceti]
Molecular weight: 97000 Da (SDS-PAGE, dextranase band from whole-cell extract) [Streptococcus criceti]; 97000 Da (strain MT8148, SDS-PAGE) [Streptococcus mutans]; 100000 Da (strain 6715DP, SDS-PAGE) [Streptococcus sobrinus]; 115000 Da (SDS-PAGE, dextranase band from whole-cell extract) [Streptococcus criceti]; 128100 Da (sequence analysis) [Streptococcus criceti]; 150000 Da (SDS-PAGE, dextranase band from whole-cell extract) [Streptococcus criceti]; 170000 Da (SDS-PAGE, dextranase band from whole-cell extract) [Streptococcus criceti]; 170000 Da (strain M36, SDS-PAGE) [Streptococcus salivarius]; 180000 Da (SDS-PAGE, dextranase band from whole-cell extract) [Streptococcus criceti]; 190000 Da (strain M36, SDS-PAGE) [Streptococcus salivarius]; 200000 Da (SDS-PAGE, dextranase band from whole-cell extract) [Streptococcus criceti]; 220000 Da (strain 6715DP, SDS-PAGE) [Streptococcus sobrinus]
pI: 4.2 (sequence analysis) [Streptococcus criceti]
Cloning: into vector pET-21a(+), recombinant form with six histidine residues tagged in the C-terminus expressed in Escherichia coli strain BL21(DE3) [Streptococcus criceti]
Purification: recombinant form with six histidine residues tagged in the C-terminus partially purified on Ni-NTA column [Streptococcus criceti]

Chen, L.; Zhou, X.; Fan, W.; Zhang, Y. Expression, purification and characterization of a recombinant Lipomyces starkey dextranase in Pichia pastoris (2008), Protein Expr. Purif., 58, 87-93.
Organisms: Lipomyces starkeyi, Lipomyces starkeyi 1390
Substrates and products: dextran + H2O -> ? [Lipomyces starkeyi, Lipomyces starkeyi 1390]
Metals and ions: Ca2+ (1 mM stimulates 2fold) [Lipomyces starkeyi]; Co2+ [Lipomyces starkeyi]; K+ [Lipomyces starkeyi]; Mg2+ (1 mM enhances enzyme activity by 145%) [Lipomyces starkeyi]; Mn2+ [Lipomyces starkeyi]; Na+ [Lipomyces starkeyi]; Ni2+ [Lipomyces starkeyi]; Zn2+ [Lipomyces starkeyi]
Inhibitors (-): Al3+ (1 mM completely inhibits enzyme activity) [Lipomyces starkeyi]; Cu2+ (1 mM completely inhibits enzyme activity) [Lipomyces starkeyi]; Fe3+ (1 mM completely inhibits enzyme activity) [Lipomyces starkeyi]; SDS (1 mM completely inhibits enzyme activity) [Lipomyces starkeyi]
Specific activity: 10.36 µmol/min/mg [Lipomyces starkeyi]; 182 µmol/min/mg (enzyme purified 17.56fold) [Lipomyces starkeyi]; 188.3 µmol/min/mg (enzyme purified 18.18fold) [Lipomyces starkeyi]
Subunits: monomer (1 * 70000, purified enzyme, SDS-PAGE and Western blot analysis) [Lipomyces starkeyi]
Molecular weight: 66000 Da (enzyme after deglycosylation, SDS-PAGE and Western blot analysis) [Lipomyces starkeyi]; 70000 Da (SDS-PAGE and Western blot analysis) [Lipomyces starkeyi]
pH optimum: 4.5 [Lipomyces starkeyi]
Temperature optimum: 30 °C [Lipomyces starkeyi]
Cloning: into vector pPIC9k-His6 and expressed in Pichia pastoris GS115 strain under the control of AOX1 promoter [Lipomyces starkeyi]
Purification: 17.56fold by cation-exchange chromatography, 18.18fold followed by Ni-affinity chromatography [Lipomyces starkeyi]

Erhardt, F.A.; Stammen, S.; Joerdening, H.J. Production, characterization and (co-)immobilization of dextranase from Penicillium aculeatum (2008), Biotechnol. Lett., 30, 1069-1073.
Organisms: Talaromyces aculeatus
Protein: strain ATCC 10409
Substrates and products: dextran + H2O -> ?
KM: 0.9 g (500 kDa dextran) per l; 1.3 g (500 kDa dextran) per l
kcat: 760 s-1 for Dextran (based on the molecular weight of isomaltose); 2230 s-1 for Dextran (based on the molecular weight of isomaltose)
Molecular weight: 59000 Da (SDS-PAGE); 80000 Da (SDS-PAGE)
pH optimum: 4.6; 5
pI: 5.2 (2D-PAGE); 5.7 (2D-PAGE)
Thermal stability: 55 °C (half-live 452 s); 60 °C (half-live 78 s); 65 °C (half-live 42 s)
Storage: -20øC, acetate buffer pH 5.4, 10% (w/v) sucrose, 10% (v/v) glycerol, no activity loss over 560 days (crude enzyme preparation)
Names used: dextranase I; dextranase II

Kim, Y.M.; Ko, E.A.; Kang, H.K.; Kim, D. Construction, expression and characterization of fusion enzyme from Arthrobacter oxydans dextranase and Klebsiella pneumoniae amylase (2009), Biotechnol. Lett., 31, 1019-1024.
Organisms: Pseudarthrobacter oxydans
pH optimum: 7.5
Temperature optimum: 37 °C
Cloning: His-tag
Names used: dextranase

Leathers, T.D.; Nunnally, M.S.; Cote, G.L. Modification of alternan by dextranase (2009), Biotechnol. Lett., 31, 289-293.
Organisms: Penicillium sp., Penicillium sp. NRRL 21969
Application: biotechnology (bioconversion, modification of alternan) [Penicillium sp.]
Names used: dextranase [Penicillium sp.]

Kang, H.K.; Park, J.Y.; Ahn, J.S.; Kim, S.H.; Kim, D. Cloning of a gene encoding dextranase from Lipomyces starkeyi and its expression in Pichia pastoris (2009), J. Microbiol. Biotechnol., 19, 172-177.
Organisms: Lipomyces starkeyi, Lipomyces starkeyi KSM22
Protein: KSM22 [Lipomyces starkeyi, Lipomyces starkeyi KSM22]
Molecular weight: 67600 Da (calculated) [Lipomyces starkeyi]; 73000 Da (analyzed by SDS-PAGE, expressed in Pichia pastoris) [Lipomyces starkeyi]
Names used: dextranase [Lipomyces starkeyi]

Kim, Y.; Kim, D. Characterization of novel thermostable dextranase from Thermotoga lettingae TMO (2010), Appl. Microbiol. Biotechnol., 85, 581-587.
Organisms: Pseudothermotoga lettingae, Pseudothermotoga lettingae TMO
Protein: Tlet_1229 (A8F6K5) [Pseudothermotoga lettingae, Pseudothermotoga lettingae TMO]
Natural substrates and products: alternan + H2O -> ? (15% activity compared to dextran T70) [Pseudothermotoga lettingae, Pseudothermotoga lettingae TMO]; dextran T10 + H2O -> isomaltose + isomaltotriose (73% activity compared to dextran T70) [Pseudothermotoga lettingae, Pseudothermotoga lettingae TMO]; dextran T2000 + H2O -> isomaltose + isomaltotriose (96% activity compared to dextran T70, the enzyme activity is very specific for alpha-(1-6)-glucosidic glucan) [Pseudothermotoga lettingae, Pseudothermotoga lettingae TMO]; dextran T40 + H2O -> isomaltose + isomaltotriose (88% activity compared to dextran T70) [Pseudothermotoga lettingae]; dextran T500 + H2O -> isomaltose + isomaltotriose (96% activity compared to dextran T70) [Pseudothermotoga lettingae]; dextran T70 + H2O -> isomaltose + isomaltotriose (100% activity) [Pseudothermotoga lettingae]; the enzyme cannot hydrolyze maltose, maltotriose, kojibiose, nigerose, sucrose, methyl alpha-glucoside, trehalose, soluble starch, and panose [Pseudothermotoga lettingae, Pseudothermotoga lettingae TMO]; pullulan + H2O -> ? (4% activity compared to dextran T70) [Pseudothermotoga lettingae, Pseudothermotoga lettingae TMO]
Metals and ions: Mg2+ (activity increases to 125% in the presence of 1 mM Mg2+) [Pseudothermotoga lettingae]; Ca2+, Li+, K+, and Na+ (with chloride) do not show appreciable effects on activity [Pseudothermotoga lettingae]; Ni2+ (activity increases to 125% in the presence of 1 mM Ni2+) [Pseudothermotoga lettingae]
Inhibitors (-): Ag+ (10% residual activity at 1 mM Ag+) [Pseudothermotoga lettingae]; Fe2+ (10% residual activity at1 mM Fe2+) [Pseudothermotoga lettingae]
KM: 0.0095 mM for dextran T2000 (in 40 mM sodium acetate buffer (pH4.3) at 55°C) [Pseudothermotoga lettingae]
Molecular weight: 64000 Da (SDS-PAGE) [Pseudothermotoga lettingae]
pH optimum: 4.3 [Pseudothermotoga lettingae]
pH range: 2.5-4.5 [Pseudothermotoga lettingae]
Temperature optimum: 55-60 °C (for 15 min incubation) [Pseudothermotoga lettingae]
Temperature range: 40-65 °C [Pseudothermotoga lettingae]
pH stability: 4.3-10 (stable from pH 4.3-10.0 after incubation at 4°C for 20 h, activity drops sharply above pH 10.0 and below pH 4.3) [Pseudothermotoga lettingae]
Thermal stability: 60-65 °C (over 75% of the original activity is sustained at 60°C for 4 h, the half-life of the enzyme is 1.5 h at 65°C with pH4.3 in the absence of added dextran) [Pseudothermotoga lettingae]
Cloning: expressed in Escherichia coli BL21(DE3) cells [Pseudothermotoga lettingae]
Names used: TLDex (recombinant protein) [Pseudothermotoga lettingae]

Kim, Y.; Seo, M.; Kang, H.; Atsuo, K.; Kim, D. Construction of a fusion enzyme of dextransucrase and dextranase: application for one-step synthesis of isomalto-oligosaccharides (2009), Enzyme Microb. Technol., 44, 159-164.
Organisms: Pseudarthrobacter oxydans
Protein: aod2 (A9UKG4)
Natural substrates and products: dextran + H2O -> oligosaccharides
Metals and ions: Fe2+ (stimulates activity of the dextransucrase-dextranase fusion protein); K+ (stimulates activity of the dextransucrase-dextranase fusion protein); Li+ (stimulates activity of the dextransucrase-dextranase fusion protein); Ni2+ (stimulates activity of the dextransucrase-dextranase fusion protein)
Inhibitors (-): Ag+ (strong inhibitor); Hg2+ (strong inhibitor)
Molecular weight: 240000 Da (dextransucrase-dextranase fusion protein, SDS-PAGE)
pH optimum: 6
pH range: 5-6.4
Temperature optimum: 28 °C
pH stability: 6-8 (more than 80% activity at pH 6.0-8.0)
Thermal stability: 28 °C (stable at temperatures below 28°C)
Cloning: the dextransucrase-dextranase fusion protein is expressed in Escherichia coli BL21(DE3) cells
Purification: the dextransucrase-dextranase fusion protein is partially purified by DEAE-Sepharose column chromatography
Names used: Dex2; DXSR (fusion protein of endo-dextranase and dextransucrase); endo-dextranase

Chen, L.; Yu, C.; Zhou, X.; Zhang, Y. Rational introduction of disulfide bond to enhance optimal temperature of Lipomyces starkeyi alpha-dextranase expressed in Pichia pastoris (2009), J. Microbiol. Biotechnol., 19, 1506-1513.
Organisms: Lipomyces starkeyi
Natural substrates and products: dextran + H2O -> oligosaccharides
Specific activity: 13.66 µmol/min/mg (wild type enzyme, at pH 4.5, 30°C); 14.93 µmol/min/mg (mutant enzyme D279C/S289C, at pH 4.5, 43°C); 25.6 µmol/min/mg (mutant enzyme T245C/N248C, at pH 5.0, 33°C); 44.52 µmol/min/mg (mutant enzyme D279C/S289C, at pH 5.0, 33°C)
Variants: D279C/S289C (the mutant shows a more than 13°C improvement on its optimal temperature compared to the wild type enzyme); D279C/S289C (the mutant shows a more than 3°C improvement on its optimal temperature compared to the wild type enzyme); T245C/N248C (the mutant shows a more than 3°C improvement on its optimal temperature compared to the wild type enzyme)
Molecular weight: 67200 Da (calculated from amino acid sequence)
pH optimum: 4.5
Temperature optimum: 30 °C
Cloning: expressed in Pichia pastoris strain GS115
Names used: alpha-dextranase

Eggleston, G.; Monge, A.; Montes, B.; Stewart, D. Application of dextranases in sugarcane factory: Overcoming practical problems (2009), Sugar Tech., 11, 135-141.
Organisms: Chaetomium sp.
Natural substrates and products: dextran + H2O -> oligosaccharides
Application: food industry (the use of the dextranase enzyme is the most efficient method for hydrolyzing the dextrans at sugar mills)

Kim, Y.M.; Shimizu, R.; Nakai, H.; Mori, H.; Okuyama, M.; Kang, M.S.; Fujimoto, Z.; Funane, K.; Kim, D.; Kimura, A. Truncation of N- and C-terminal regions of Streptococcus mutans dextranase enhances catalytic activity (2011), Appl. Microbiol. Biotechnol., 91, 329-339.
Organisms: Streptococcus mutans, Streptococcus mutans ATCC 25175
Protein: F5BA50 [Streptococcus mutans, Streptococcus mutans ATCC 25175]
Substrates and products: dextran + H2O -> ? [Streptococcus mutans, Streptococcus mutans ATCC 25175]
Specific activity: 3.02 µmol/min/mg (purified recombinant enzyme SmDex95, the 95 kDa variant, pH 5.0, temperature not specified in the publication) [Streptococcus mutans]; 8.21 µmol/min/mg (purified recombinant enzyme SmDex90, the 90 kDa variant, pH 5.0, temperature not specified in the publication) [Streptococcus mutans]
Function: N-terminal variable region and C-terminal variable region of the enzyme are not essentially required for catalytic activity, but induce hindered substrate binding to the active site [Streptococcus mutans]
Source tissue: cells are cultivated in brain-heart infusion medium [Streptococcus mutans]
Variants: generation of five truncated SmDexs by deleting the N-terminal variable region, the glucan-binding site, or the C-terminal variable region. Two truncation-mutant enzymes devoid of C-terminal variable region or of C-terminal variable region and N-terminal variable region are catalytically active, thereby indicating that the two regions are not essential for the catalytic activity, mutant structures compared to the wild-type enzyme, overview [Streptococcus mutans]
Subunits: x * 94537, sequence calculation, x * 95400, unprocessed recombinant enzyme, SDS-PAGE, x * 89800, processed recombinant enzyme, SDS-PAGE [Streptococcus mutans]; the enzyme comprises four regions from the N- to C-termini: N-terminal variable region, N-VR, conserved region, CR, glucan-binding site, GBS, and C-terminal variable region, C-VR [Streptococcus mutans]
Molecular weight: 89800 Da (x * 94537, sequence calculation, x * 95400, unprocessed recombinant enzyme, SDS-PAGE, x * 89800, processed recombinant enzyme, SDS-PAGE) [Streptococcus mutans]; 94537 Da (x * 94537, sequence calculation, x * 95400, unprocessed recombinant enzyme, SDS-PAGE, x * 89800, processed recombinant enzyme, SDS-PAGE) [Streptococcus mutans]; 95400 Da (x * 94537, sequence calculation, x * 95400, unprocessed recombinant enzyme, SDS-PAGE, x * 89800, processed recombinant enzyme, SDS-PAGE) [Streptococcus mutans]
Thermal stability: 40 °C (purified recombinant enzymes, stable up to) [Streptococcus mutans]
Storage: 4°C, 2 mM NaN3, 6 months, the purified SmDex90 is proteolytically degraded to more than seven polypeptides of 23-70 kDa during long storage [Streptococcus mutans]
Cloning: DNA and amino acid sequence determination and analysis, sequence comparisons, expression of His-tagged enzyme in Escherichia coli strain BL21 (DE3) CodonPlus-RIL [Streptococcus mutans]
Purification: recombinant His-tagged enzyme from Escherichia coli strain BL21 (DE3) CodonPlus-RIL by nickel affinity chromatography, ultrafilatration, and hydrophobic interaction and anion exchange chromatography [Streptococcus mutans]
Names used: endo-dextranase [Streptococcus mutans]; the enzyme belongs to the glycoside hydrolase family (GH) 66 [Streptococcus mutans]; SmDex [Streptococcus mutans]

Ryu, H.; Jin, X.; Lee, J.; Woo, H.; Kim, Y.; Kim, G.; Seo, E.; Kang, H.; Kim, J.; Cho, D.; Kimura, A.; Kim, D. Optimal expression and characterization of a fusion enzyme having dextransucrase and dextranase activities (2010), Enzyme Microb. Technol., 47, 212-215.
Organisms: Pseudarthrobacter oxydans
Protein: aod2 (A9UKG4) (gene dex2)
Specific activity: activities of recombinant fusion protein and of wild-type dextranase in fermentation, overview
Variants: generation of an engineered fusion enzyme of dextransucrase, from dsrBCB4 gene from Leuconostoc mesenteroides B-1299CB4, and Arthrobacter oxydans dextranase, i.e. DSXR. DSXR is potentially useful for reliable production of long isomalto-oligosaccharides from sucrose by a one-step reaction
pH optimum: 5.2 (recombinant wild-type dextranase); 5.8 (recombinant engineered fusion protein DSXR)
pH range: 5-6.4 (great loss in activity below and above that values, recombinant wild-type dextranase and engineered fusion protein DSXR)
Cloning: gene dex2, expression of the engineered fusion enzyme DSXR in Escherichia coli strain BL21(DE3)pLysS, optimization of protein expression conditions for enhancement of protein production by the effects of three-level-three-factors and their mutual interaction in Escherichia coli

El-Tanash, A.; El-Baz, E.; Sherief, A. Properties of Aspergillus subolivaceus free and immobilized dextranase (2011), Eur. Food Res. Technol., 233, 735-742.
Organisms: Aspergillus subolivaceus
Metals and ions: no effects on enzyme activity by K+, Mg2+, and Ca2+ on both free and immobilized enzymes
Inhibitors (-): Cu2+ (93% inhibition of the free enzyme, 56.5% inhibition of the immobilized enzyme); Fe2+ (41.5% inhibition of the free enzyme, 18% inhibition of the immobilized enzyme); Hg2+ (complete inhibition of the free enzyme and the immobilized enzyme); Mn2+ (23% inhibition of the free enzyme, 6% inhibition of the immobilized enzyme); Na+ (85% inhibition of the free enzyme, 60% inhibition of the immobilized enzyme); Zn2+ (21% inhibition of the free enzyme, 8% inhibition of the immobilized enzyme)
Specific activity: 1560 µmol/min/mg (bovine serum albumin immobilized enzyme, pH 5.5, 60°C); 8130 µmol/min/mg (free enzyme, pH 5.5, 60°C)
Variants: immobilization of dextranase on several carriers by entrapment and covalent binding with cross-linking. Entrapment in sodium alginate with Ca2+. Dextranase immobilized on bovine serum albumin with a cross-linking agent shows the highest activity and considerable immobilization yield of 66.7%. The optimum pH of the immobilized enzyme is shifted to pH 6.0 as compared to the free enzyme pH 5.5. The optimum temperature of the reaction is at 60°C for both free and immobilized enzyme. Thermal and pH stability are significantly improved by the immobilization process. Km of the immobilized dextranase is higher than that of the free dextranase, while Vmax of the immobilized enzyme is lower than that of the free dextranase. The immobilized enzyme is able to retain 76% of the initial catalytic activity after 5.0 cycles
pH optimum: 5.5 (free enzyme); 6 (immobilized enzyme)
pH range: 4.5-8 (activity range of both free and immobilized enzyme)
Temperature optimum: 60 °C (both free and immobilized enzyme)
Thermal stability: 60 °C (half-life of the free enzyme is 331.15 min, and of the immobilized enzyme 431.8 min); 70 °C (half-life of the free enzyme is 49.22 min, and of the immobilized enzyme 70.15 min); 80 °C (half-life of the free enzyme is 4.21 min, and of the immobilized enzyme 30.43 min)

Lee, J.; Nam, S.; Park, H.; Kim, Y.; Kim, N.; Kim, G.; Seo, E.; Kang, S.; Kim, D. Biochemical characterization of dextranase from Arthrobacter oxydans and its cloning and expression in Escherichia coli (2010), Food Sci. Biotechnol., 19, 757-762.
Organisms: Pseudarthrobacter oxydans, Pseudarthrobacter oxydans DSM 20119T
Protein: aod2 (A9UKG4) (isolated from sugar-cane farm soil, gene aodex) [Pseudarthrobacter oxydans, Pseudarthrobacter oxydans DSM 20119T]
Natural substrates and products: AODex treatment of stale sugar cane juice results in a yield of square and light-colored sugar crystals [Pseudarthrobacter oxydans, Pseudarthrobacter oxydans DSM 20119T]
Function: physiological function (dextranase hydrolyzes the alpha-1,6 glucosidic bond of dextran to release isomaltooligosaccharides, as endo-dextranase, produced by various microorganisms including bacteria, yeast, and fungi) [Pseudarthrobacter oxydans]
Subunits: x * 71000, SDS-PAGE, x * 68300, about, sequence calculation [Pseudarthrobacter oxydans]
Molecular weight: 68300 Da (x * 71000, SDS-PAGE, x * 68300, about, sequence calculation) [Pseudarthrobacter oxydans]; 71000 Da (x * 71000, SDS-PAGE, x * 68300, about, sequence calculation) [Pseudarthrobacter oxydans]
pH optimum: 6 [Pseudarthrobacter oxydans]
pH range: 5.5-8.3 (70-100% activity at pH 6.0-8.0, 50% activity at pH 5.5 and pH 8.3) [Pseudarthrobacter oxydans]
Temperature optimum: 37 °C (assay at) [Pseudarthrobacter oxydans]
Temperature range: 25-60 °C (over 80% activity retained within the range of 37-50°C, 50% of maximal activity at 25°C and 60°C) [Pseudarthrobacter oxydans]
pH stability: 4.5 (purified enzyme, 3 h, 40% activity remaining) [Pseudarthrobacter oxydans]; 6 (purified enzyme, 3 h, 70% activity remaining) [Pseudarthrobacter oxydans]; 7-7.5 (purified enzyme, 3 h, 100% activity) [Pseudarthrobacter oxydans]; 8 (purified enzyme, 3 h, 90% activity remaining) [Pseudarthrobacter oxydans]; 9 (purified enzyme, 3 h, 60% activity remaining) [Pseudarthrobacter oxydans]
Thermal stability: 40 °C (purified enzyme, 3 h, stable below) [Pseudarthrobacter oxydans]; 55 °C (purified enzyme, 3 h, 80% activity remaining) [Pseudarthrobacter oxydans]; 60 °C (purified enzyme, 3 h, inactivation) [Pseudarthrobacter oxydans]
Cloning: gene aodex, DNA and amino acid sequence determination and analysis, expression of the His-tagged enzyme in Escherichia coli [Pseudarthrobacter oxydans]
Purification: native enzyme by anion exchange chromatography, recombinant His-tagged enzyme 16fold from Escherichia coli by nickel affinity chromatography [Pseudarthrobacter oxydans]
Names used: AODex [Pseudarthrobacter oxydans]

Cai, R.; Lu, M.; Fang, Y.; Jiao, Y.; Zhu, Q.; Liu, Z.; Wang, S. Screening, production, and characterization of dextranase from Catenovulum sp. (2014), Ann. Microbiol., 64, 147-155.
Organisms: Catenovulum sp. DP03
Expression: up-regulated (expression is induced by 1% dextran T2o)
pH optimum: 8
pH range: 6-11 (more than 60% of maximum activity)
Temperature optimum: 40 °C
Temperature range: 26.5% residual activity; 35-50 °C (more than 88% of maximum ativity)
pH stability: 6-11
Application: synthesis (optimal conditions for synthesis of enzyme are 28 h, 8.0, 30°C, and 25% volume of liquid in 100-ml Erlenmeyer flasks, respectively)

Purushe, S.; Prakash, D.; Nawani, N.N.; Dhakephalkar, P.; Kapadnis, B. Biocatalytic potential of an alkalophilic and thermophilic dextranase as a remedial measure for dextran removal during sugar manufacture (2012), Biores. Technol., 115, 2-7.
Organisms: Streptomyces sp., Streptomyces sp. NK458
Substrates and products: dextran + H2O -> oligosaccharides (substrates are dextrans of 15-25 kDa and 410 kDa. Ten units of dextranase can reduce dextran content by 67% in 24 h and 56% in 72 h from sugarcane juice of cane variety CoS 86032) [Streptomyces sp., Streptomyces sp. NK458]
KM: 3.05 mM for Dextran (pH not specified in the publication, temperature not specified in the publication) [Streptomyces sp.]
Subunits: x * 130000, SDS-PAGE [Streptomyces sp.]
Molecular weight: 130000 Da (x * 130000, SDS-PAGE) [Streptomyces sp.]
pH optimum: 9 [Streptomyces sp.]
Temperature optimum: 60 °C [Streptomyces sp.]
pI: 9.1 (isoelectric focusing) [Streptomyces sp.]
pH stability: 5-10 [Streptomyces sp.]
Storage: 30°C, stable up to 3 days [Streptomyces sp.]

Wang, D.; Lu, M.; Wang, X.; Jiao, Y.; Fang, Y.; Liu, Z.; Wang, S. Improving stability of a novel dextran-degrading enzyme from marine Arthrobacter oxydans KQ11 (2014), Carbohydr. Polym., 103, 294-299.
Organisms: Pseudarthrobacter oxydans, Pseudarthrobacter oxydans KQ11
Application: nutrition (evluation of the storage stability of dextranase by adding enzyme protective reagents, i.e. stabilizers and antiseptics. Best stabilizers of dextranase are glycerol (16%), sodium acetate (18%) and sodium citrate (20%). 4-Hydroxybenzoic acid compound sodium acetate (0.05%), sodium D-isoascorbiate (0.03%), and potassium sorbate (0.05%)are the best antiseptics) [Pseudarthrobacter oxydans]

Wang, D.; Lu, M.; Wang, S.; Jiao, Y.; Li, W.; Zhu, Q.; Liu, Z. Purification and characterization of a novel marine Arthrobacter oxydans KQ11 dextranase (2014), Carbohydr. Polym., 106, 71-76.
Organisms: Pseudarthrobacter oxydans, Pseudarthrobacter oxydans KQ11
Substrates and products: dextran + H2O -> ? (substrate dextran T-20 98.9%, dextran 20000 91.3%, dextran T-70 98.3%, dextran T-500 85.1%, dextran T-2000 86.7% relative activity, respectively) [Pseudarthrobacter oxydans, Pseudarthrobacter oxydans KQ11]; enzyme hydrolyzed alpha-1,6 glucosidic bonds but not alpha-1,4 glucosidic bonds [Pseudarthrobacter oxydans, Pseudarthrobacter oxydans KQ11]
Metals and ions: Co2+ (10 mM, 196% of initial activity) [Pseudarthrobacter oxydans]
Inhibitors (-): Cd2+ (5 mM, 54% residual activity) [Pseudarthrobacter oxydans]; Fe3+ (5 mM, 5.04% residual activity) [Pseudarthrobacter oxydans]; Ni2+ (5 mM, 6.1% residual activity) [Pseudarthrobacter oxydans]; sodium dodecylsulfate (0.05%, 14% residual activity) [Pseudarthrobacter oxydans]
Subunits: x * 66200, SDS-PAGE [Pseudarthrobacter oxydans]
Molecular weight: 66200 Da (x * 66200, SDS-PAGE) [Pseudarthrobacter oxydans]
pH optimum: 7 [Pseudarthrobacter oxydans]
Temperature optimum: 50 °C [Pseudarthrobacter oxydans]
Thermal stability: 60 °C (1 h, 60% residual activity) [Pseudarthrobacter oxydans]

Gan, W.; Zhang, H.; Zhang, Y.; Hu, X. Biosynthesis of oligodextrans with different Mw by synergistic catalysis of dextransucrase and dextranase (2014), Carbohydr. Polym., 112, 387-395.
Organisms: Polystichum aculeatum
Substrates and products: dextran + H2O -> ?
KM: 0.0002 mM for Dextran (substrate dextran 70 kDa, pH 5.0, 35°C); 0.0005 mM for Dextran (substrate dextran 40 kDa, pH 5.0, 35°C); 0.00175 mM for Dextran (substrate dextran 20 kDa, pH 5.0, 35°C)
Source tissue: culture medium
Application: synthesis (investigation on various adding times of dextranase to the dextransucrase system to reveal the synergistic processes of dextransucrase and dextranase. Dextranase added into the dextransucrase-sucrose system at different times gives rise to different main dextran products. Dextranase added into sucrose system at the same time with dextransucrase synthesizes low molecular weight dextran targeted to 5 kDa, while dextranase added during the reaction process of dextransucrase directionally prepares dextran with medium Mw of 10 kDa and 20 kDa. The synthesized oligodextrans are mainly composed of alpha-1,6-glycosidic linkages and low alpha-1,3-glycosidic branches)
Names used: dextransucrase

Zohra, R.R.; Aman, A.; Zohra, R.R.; Ansari, A.; Ghani, M.; Qader, S.A. Dextranase: hyper production of dextran degrading enzyme from newly isolated strain of Bacillus licheniformis (2013), Carbohydr. Polym., 92, 2149-2153.
Organisms: Bacillus licheniformis
Localisation: extracellular
Application: synthesis (maximum enzyme production is obtained in a self designed medium (pH 6.0) containing 1% dextran 5000 Da, after 24 h culture incubation at 37°C.High dextranase production is achieved when medium is supplemented with dextran as only carbon source and no enzyme production is found in medium having glucose, sucrose or starch. Dextranase production is inversely proportional to dextran polymer length and extent of branching)

Esawy, M.; Mansour, S.; Ahmed, E.; Hassanein, N.; El Enshasy, H. Characterization of extracellular dextranase from a novel halophilic Bacillus subtilis NRC-B233b a mutagenic honey isolate under solid state fermentation (2012), E-J. Chem., 9, 1494-1510.
Organisms: Bacillus subtilis, Bacillus subtilis NRC-B233b
Substrates and products: amylopectin + H2O -> ? (165% of the activity with dextran) [Bacillus subtilis, Bacillus subtilis NRC-B233b]; blue dextran + H2O -> ? (273% of the activity with dextran) [Bacillus subtilis, Bacillus subtilis NRC-B233b]; dextran + H2O -> oligosaccharides (substrate dextran 250 kDa) [Bacillus subtilis, Bacillus subtilis NRC-B233b]; inulin + H2O -> ? (170% of the activity with dextran) [Bacillus subtilis, Bacillus subtilis NRC-B233b]; starch + H2O -> ? (228% of the activity with dextran) [Bacillus subtilis, Bacillus subtilis NRC-B233b]; sucrose + H2O -> ? (100% of the activity with dextran) [Bacillus subtilis]
Inhibitors (-): NaCl (10%, 4fold decrease in activity) [Bacillus subtilis]
pH optimum: 9.2 [Bacillus subtilis]
Temperature optimum: 70 °C [Bacillus subtilis]
Thermal stability: 75 °C (1 h, no loss of activity) [Bacillus subtilis]
Purification: partial [Bacillus subtilis]
Application: synthesis (optimized culture conditions for dextranase productions are 37°C, pH 10, 32 h, and 20% (v/w) moisture content. The addition of 0.175 mM CrCl3 increases the enzyme production by about 4.5fold) [Bacillus subtilis]

Suzuki, N.; Kim, Y.M.; Fujimoto, Z.; Momma, M.; Okuyama, M.; Mori, H.; Funane, K.; Kimura, A. Structural elucidation of dextran degradation mechanism by Streptococcus mutans dextranase belonging to glycoside hydrolase family 66 (2012), J. Biol. Chem., 287, 19916-19926.
Organisms: Streptococcus mutans, Streptococcus mutans ATCC 700610
Protein: dexA (Q54443) [Streptococcus mutans, Streptococcus mutans ATCC 700610]
Crystal structure: crystal structure of the conserved fragment from residue Gln100 to Ile732, devoid of its N- and C-terminal variable regions, 1.6 A resolution. Structural domain N possesses an immunoglobulin-like beta-sandwich fold, domain A contains the enzyme's catalytic module, comprising a (beta/alpha)8-barrel, and domain C forms a beta-sandwich structure containing two Greek key motifs. In the enzyme-isomaltotriose complex structure, the bound isomaltooligosaccharide with four glucose moieties is observed in the catalytic glycone cleft and considered to be the transglycosylation product of the enzyme, indicating the presence of four subsites in the catalytic cleft. The complexed structure with suicide substrate 4',5'-epoxypentyl-alpha-D-glucopyranoside reveals that the epoxide ring reacts to form a covalent bond with the Asp385 side chain. Asp385 is the catalytic nucleophile and Glu453 is the acid/base of the double displacement mechanism [Streptococcus mutans]
Names used: DexA [Streptococcus mutans]